Relations of Homo sapiens AMHR2 in HumanCyc, through Pathway Commons
Pathway Commons derived these pairs by rule from the database's reactions. Any PMIDs belong to those reactions, and may not test the pair.

AMHR2 catalyses a step that follows the step catalysed by OGA [PMID 11788610].